Pathway figure: Beta-AR-dependent translation initiation
Paper: VIAGRA FOR YOUR SYNAPSES: ENHANCEMENT OF HIPPOCAMPAL LONG-TERM POTENTIATION BY ACTIVATION OF BETA-ADRENERGIC RECEPTORS. Thomas J. O'Dell, et al. Cell Signal. ;22(5):728-736. PMC2826554, F1
Text mining of the figure suggests these Homo sapiens genes: PDK1, MTOR, EIF4E

Caption: Beta-AR-dependent translation initiation. Synaptic stimulation paired with beta-AR activation (by noradrenaline or isoproterenol) promotes translation initiation through mTOR and ERK signaling pathways. Increased cAMP may activate both PKA and EPAC to recruit the ERK pathway via Rap-1 and B-Raf []. ERK activation may engage the Akt-mTOR pathway through RSK. Activation of mTOR phosphorylates and suppresses the eIF4E repressor, 4E-BP. This releases eIF4E, which is then free to bind with eIF4G, which binds to eIF4A. Together, they form the initiation complex eIF4F which initiates cap-dependent translation []. ERK increases translation rates through phosphorylation of MnK1 which causes eIF4E to dissociate from the eIF4F initiation complex, allowing eIF4E to engage in further rounds of translation[]. AC, adenylate cyclase; eIF, eukaryotic initiation factor; EPAC, exchange protein activated by cAMP; MnK1, mitogen-activated protein kinase-interacting kinase-1; RSK, ribosomal protein S6 kinase.
